A KEGG reference pathway (all organisms)

Interactions and regulation:
- Key: -> activation, -| inhibition, => induced expression, =| repressed expression, --- binding, -+- dissociation, ..> indirect effect, -/- lost interaction, ... state change.
- S -> HSPG2; SLC10A1
- TGFBR1 -> SMAD3 (phosphorylation)
- SMAD3 ... SMAD3
- SMAD3 => CDKN1A
- X -> TGFB1/TGFB2/TGFB3; JNK (indirect effect)
- TGFB1/TGFB2/TGFB3 -> the complex of TGFBR1 + TGFBR2
- JNK -> SMAD3 (phosphorylation)
- SMAD3 => MYC
- X -> EGR2/EGR3
- EGR2/EGR3 => TNFSF6
- EGR2/EGR3 --- EP300
- X -> PIK3CA_B_D/PIK3R1_2_3; the complex of MAP3K1 + MAP2K4 + JNK + YWHAB_Q_Z
- PIK3CA_B_D/PIK3R1_2_3 -> AKT (phosphorylation, indirect effect)
- AKT -> IKBKA/IKBKB/IKBKG (phosphorylation)
- AKT -| BAD (phosphorylation)
- IKBKA/IKBKB/IKBKG -> NFKBIA
- NFKB1 -| NFKB1/RELA
- NFKB1/RELA => MMP9; BCL2
- NFKB1/RELA -+- NFKBIA
- X -> DDB2; DDB1
- TNFSF6 -> TNFRSF6
- TNFRSF6 -> FADD
- FADD -> the complex of CASP8 + CASP10
- the complex of CASP8 + CASP10 -> BID; CASP3
- X -> BAX
- CASP12 -> CASP3
- X -| TP53
- TP53 => BAX; TNFRSF6; CDKN1A
- CDKN1A -| the complex of CCNE + CDK2; the complex of CDK2 + CCNA
- the complex of CCNE + CDK2 -> RB1
- RB1 -+- transcription factor E2F1/transcription factor E2F2/transcription factor E2F3
- BCL2 -| BAX
- APAF1 -> CASP9
- APAF1 --- CYC
- CASP9 -> CASP3
- X -> BIRC5 (indirect effect)
- BIRC5 -| CASP9; CASP3
- X -> ATPeVS1
- ATPeVS1 --- PRKCA/PRKCB/PRKCG
- CCNE -+- RB1
- X -> VDAC3
- JAK1 group (JAK1, JAK2, JAK3, TYK2) -> STAT1 group (STAT1, STAT2, STAT4, STAT5A, STAT5B, STAT6); STAT3 (phosphorylation)
- X -> STAT3 (indirect effect)
- NFATC1 group (NFATC1, NFATC2, NFATC3, NFATC4) => TNF
- Calcium cation -> PTK2B
- PTK2B -> SRC
- SRC -> GRB2
- GRB2 -> SOS
- SOS -> HRAS/KRAS/NRAS
- HRAS/KRAS/NRAS -> ARAF/BRAF/RAF1; MAP3K1
- ARAF/BRAF/RAF1 -> MAP2K1/MAP2K2 (phosphorylation)
- MAP2K1/MAP2K2 -> ERK (phosphorylation)
- ERK -> CREB1 group (CREB1, CREB3, ATF2, ATF4, CREB5, ATF6B) (phosphorylation, indirect effect)
- X -> SRC; HRAS/KRAS/NRAS
- S -> PRKCA/PRKCB/PRKCG
- PRKCA/PRKCB/PRKCG -> ARAF/BRAF/RAF1
- X -> ERK (phosphorylation)
- X -> EP300; JNK
- JNK -> JUN; SMAD4
- NFKBIA -+- NFKB1/RELA
- the complex of CREB1 group + ATF2 => IL8; PCNA
- JUN/FOS => MMP9
- C -| TLR2
- TLR2 -> the complex of MYD88 + TIRAP
- the complex of MYD88 + TIRAP -> the complex of IRAK1 + IRAK4
- the complex of IRAK1 + IRAK4 -> TIRAP
- C -| MYD88
- C -| TIRAP
- C -| NFKB1/RELA
- NFKB1/RELA => TNF; IL6
- IRAK4 -> TLR4; TRAF6
- TLR4 -> TIRP
- TIRP -> TRIF
- TRIF -> TRAF3
- TRAF3 -> TBK1
- TRAF6 -> MAP3K7IP1
- TLR3 -> TRIF
- C -| TIRP; TRIF
- MAP3K7 -> IKBKA/IKBKB/IKBKG; MAP2K1/MAP2K2; MAP2K3/MAP2K6; MAP2K4/MAP2K7 (phosphorylation)
- IKBKA/IKBKB/IKBKG phosphorylates NFKBIA
- MAP2K3/MAP2K6 -> P38 (phosphorylation)
- P38 -> JNK/JUN
- MAP2K1/MAP2K2 -> P38; JNK (phosphorylation)
- JNK -> SRC
- JNK -> JNK/JUN (phosphorylation)
- S -| JNK
- IFNA -> IFNAR1
- IFNAR1 -> the complex of STAT1 + STAT2 (phosphorylation, indirect effect)
- the complex of STAT1 + STAT2 => MYD88
- RIGI -> MAVS
- MAVS -> TRAF3
- IFIH1 -> MAVS
- X -| MAVS
- P -| DDX3X; the complex of STAT1 + STAT2
- the complex of TBK1 + IKBKE -> IRF3/IRF7 (phosphorylation)
- IRF3/IRF7 => IFNA; IFNB

Orthologs on the map:
- phosphatidylinositol-4,5-bisphosphate 3-kinase catalytic subunit alpha/beta/delta (PIK3CA_B_D, K00922) [EC 2.7.1.153]: human PIK3CA, PIK3CB, PIK3CD, PIK3CG
- matrix metalloproteinase-9 (gelatinase B) (MMP9, K01403) [EC 3.4.24.35]: human MMP9
- apoptotic protease-activating factor (APAF1, K02084): human APAF1
- Bcl-2-antagonist of cell death (BAD, K02158): human BAD
- apoptosis regulator BAX (BAX, K02159): human BAX
- apoptosis regulator Bcl-2 (BCL2, K02161): human BCL2
- caspase 3 (CASP3, K02187) [EC 3.4.22.56]: human CASP3
- cyclin-dependent kinase 2 (CDK2, K02206) [EC 2.7.11.22]: human CDK2
- FAS-associated death domain protein (FADD, K02373): human FADD
- nuclear factor NF-kappa-B p105 subunit (NFKB1, K02580): human NFKB1
- phosphoinositide-3-kinase regulatory subunit alpha/beta/delta (PIK3R1_2_3, K02649): human P3R3URF-PIK3R3, PIK3R5, PIK3R1, PIK3R2, PIK3R3
- classical protein kinase C alpha type (PRKCA, K02677) [EC 2.7.11.13]: human PRKCA, PRKCB, PRKCG; budding yeast PKC1
- GTPase HRas (HRAS, K02833): human HRAS
- son of sevenless (SOS, K03099): human SOS1, SOS2; budding yeast CDC25
- tumor necrosis factor superfamily, member 2 (TNF, TNFA, K03156): human TNF
- TNF receptor-associated factor 3 (TRAF3, K03174): human TRAF3
- TNF receptor-associated factor 6 (TRAF6, K03175) [EC 2.3.2.27]: human TRAF6
- V-type H+-transporting ATPase S1 subunit (ATPeVS1, ATP6S1, K03662): human ATP6AP1
- growth factor receptor-bound protein 2 (GRB2, K04364): human GRB2
- B-Raf proto-oncogene serine/threonine-protein kinase (BRAF, K04365) [EC 2.7.11.1]: human BRAF
- RAF proto-oncogene serine/threonine-protein kinase (RAF1, K04366) [EC 2.7.11.1]: human RAF1
- mitogen-activated protein kinase kinase 1 (MAP2K1, MEK1, K04368) [EC 2.7.12.2]: human MAP2K1
- mitogen-activated protein kinase kinase 2 (MAP2K2, MEK2, K04369) [EC 2.7.12.2]: human MAP2K2
- mitogen-activated protein kinase 1/3 (ERK, MAPK1_3, K04371) [EC 2.7.11.24]: human MAPK1, MAPK3; budding yeast FUS3, KSS1
- cyclic AMP-dependent transcription factor ATF-4 (ATF4, CREB2, K04374): human ATF4
- ETS domain-containing protein Elk-1 (ELK1, K04375): human ELK1
- Myc proto-oncogene protein (MYC, K04377): human MYC
- proto-oncogene protein c-fos (FOS, K04379): human FOS
- TGF-beta receptor type-2 (TGFBR2, K04388) [EC 2.7.11.30]: human TGFBR2
- tumor necrosis factor ligand superfamily member 6 (TNFSF6, FASL, K04389): human FASLG
- tumor necrosis factor receptor superfamily member 6 (TNFRSF6, FAS, K04390): human FAS
- caspase 8 (CASP8, K04398) [EC 3.4.22.61]: human CASP8
- caspase 9 (CASP9, K04399) [EC 3.4.22.62]: human CASP9
- caspase 10 (CASP10, K04400) [EC 3.4.22.63]: human CASP10
- TAK1-binding protein 1 (MAP3K7IP1, TAB1, K04403): human TAB1
- TAK1-binding protein 2 (MAP3K7IP2, TAB2, K04404): human TAB2
- mitogen-activated protein kinase kinase kinase 1 (MAP3K1, MEKK1, K04416) [EC 2.7.11.25]: human MAP3K1
- mitogen-activated protein kinase kinase kinase 7 (MAP3K7, TAK1, K04427) [EC 2.7.11.25]: human MAP3K7
- mitogen-activated protein kinase kinase 4 (MAP2K4, MKK4, K04430) [EC 2.7.12.2]: human MAP2K4
- mitogen-activated protein kinase kinase 7 (MAP2K7, MKK7, K04431) [EC 2.7.12.2]: human MAP2K7
- mitogen-activated protein kinase kinase 3 (MAP2K3, MKK3, K04432) [EC 2.7.12.2]: human MAP2K3
- mitogen-activated protein kinase kinase 6 (MAP2K6, MKK6, K04433) [EC 2.7.12.2]: human MAP2K6
- mitogen-activated protein kinase 8/9/10 (c-Jun N-terminal kinase) (JNK, K04440) [EC 2.7.11.24]: human MAPK8, MAPK9, MAPK10
- p38 MAP kinase (P38, K04441) [EC 2.7.11.24]: human MAPK14, MAPK11, MAPK13, MAPK12; budding yeast HOG1
- nuclear factor of activated T-cells, cytoplasmic 1 (NFATC1, NFAT2, K04446): human NFAT5, NFATC1, NFATC2, NFATC3, NFATC4
- Janus kinase 2 (JAK2, K04447) [EC 2.7.10.2]: human JAK2
- transcription factor AP-1 (JUN, K04448): human JUN
- cyclic AMP-dependent transcription factor ATF-2 (ATF2, CREBP1, K04450): human ATF2
- tumor protein p53 (TP53, P53, K04451): human TP53
- RAC serine/threonine-protein kinase (AKT, K04456) [EC 2.7.11.1]: human AKT3, AKT1, AKT2
- inhibitor of nuclear factor kappa-B kinase subunit alpha (IKBKA, IKKA, K04467) [EC 2.7.11.10]: human CHUK
- E1A/CREB-binding protein (EP300, CREBBP, K04498) [EC 2.3.1.48]: human CREBBP, EP300
- mothers against decapentaplegic homolog 4 (SMAD4, K04501): human SMAD4
- TGF-beta receptor type-1 (TGFBR1, ALK5, K04674) [EC 2.7.11.30]: human TGFBR1
- signal transducer and activator of transcription 3 (STAT3, K04692): human STAT3
- BH3 interacting domain death agonist (BID, K04726): human BID
- myeloid differentiation primary response protein MyD88 (MYD88, K04729): human MYD88
- interleukin-1 receptor-associated kinase 1 (IRAK1, K04730) [EC 2.7.11.1]: human IRAK1
- interleukin-1 receptor-associated kinase 4 (IRAK4, K04733) [EC 2.7.11.1]: human IRAK4
- NF-kappa-B inhibitor alpha (NFKBIA, K04734): human NFKBIA
- transcription factor p65 (RELA, K04735): human RELA
- caspase 12 (CASP12, K04741) [EC 3.4.22.-]: human CASP12
- proliferating cell nuclear antigen (PCNA, K04802): human PCNA; budding yeast POL30
- interferon receptor 1 (IFNAR1, K05130): human IFNAR1
- toll-like receptor 3 (TLR3, CD283, K05401): human TLR3
- toll-interleukin 1 receptor (TIR) domain-containing adaptor protein (TIRAP, K05403): human TIRAP
- interleukin 6 (IL6, K05405): human IL6
- TRIF-related adaptor molecule (TIRP, TRAM, K05409): human TICAM2
- TANK-binding kinase 1 (TBK1, K05410) [EC 2.7.11.10]: human TBK1
- interferon regulatory factor 3 (IRF3, K05411): human IRF3
- interferon alpha (IFNA, K05414): human IFNA1, IFNA2, IFNA4, IFNA5, IFNA6, IFNA7, IFNA8, IFNA10, IFNA13, IFNA14, IFNA16, IFNA17, IFNA21
- interferon beta (IFNB, K05415): human IFNB1
- tyrosine-protein kinase Src (SRC, K05704) [EC 2.7.10.2]: human SRC
- toll-like receptor adapter molecule 1 (TRIF, K05842): human TICAM1
- cyclic AMP-responsive element-binding protein 1 (CREB1, K05870): human CREB1
- focal adhesion kinase 2 (PTK2B, FAK2, K05871) [EC 2.7.10.2]: human PTK2B
- basement membrane-specific heparan sulfate proteoglycan core protein (HSPG2, K06255): human HSPG2
- retinoblastoma-associated protein (RB1, K06618): human RB1
- transcription factor E2F3 (K06620): human E2F1, E2F3
- cyclin-dependent kinase inhibitor 1A (CDKN1A, P21, K06625): human CDKN1A
- G1/S-specific cyclin-E1 (CCNE, K06626): human CCNE1, CCNE2
- cyclin-A (CCNA, K06627): human CCNA2, CCNA1
- inhibitor of nuclear factor kappa-B kinase subunit beta (IKBKB, IKKB, K07209) [EC 2.7.11.10]: human IKBKB
- inhibitor of nuclear factor kappa-B kinase subunit gamma (IKBKG, IKKG, K07210): human IKBKG
- inhibitor of nuclear factor kappa-B kinase subunit epsilon (IKBKE, IKKE, K07211) [EC 2.7.11.10]: human IKBKE
- GTPase KRas (KRAS, KRAS2, K07827): human KRAS; budding yeast RAS2, RAS1
- GTPase NRas (NRAS, K07828): human NRAS
- baculoviral IAP repeat-containing protein 5 (BIRC5, K08731): human BIRC5
- cytochrome c (CYC, K08738): human CYCS; budding yeast CYC7, CYC1
- A-Raf proto-oncogene serine/threonine-protein kinase (ARAF, ARAF1, K08845) [EC 2.7.11.1]: human ARAF
- cyclic AMP-responsive element-binding protein 5 (CREB5, CREBPA, K09047): human CREB5
- cyclic AMP-responsive element-binding protein 3 (CREB3, K09048): human CREB3, CREB3L4, CREB3L2, CREB3L3, CREB3L1
- cyclic AMP-dependent transcription factor ATF-6 beta (ATF6B, CREBL1, K09049): human ATF6B
- transcription factor E2F2 (K09389): human E2F2
- interferon regulatory factor 7 (IRF7, K09447): human IRF7
- interleukin 8 (IL8, CXCL8, K10030): human CXCL8
- DNA damage-binding protein 2 (DDB2, K10140): human DDB2
- toll-like receptor 2 (TLR2, CD282, K10159): human TLR2
- toll-like receptor 4 (TLR4, CD284, K10160): human TLR4
- DNA damage-binding protein 1 (DDB1, K10610): human DDB1
- Janus kinase 1 (JAK1, K11217) [EC 2.7.10.2]: human JAK1
- Janus kinase 3 (JAK3, K11218) [EC 2.7.10.2]: human JAK3
- non-receptor tyrosine-protein kinase TYK2 (TYK2, K11219) [EC 2.7.10.2]: human TYK2
- signal transducer and activator of transcription 1 (STAT1, K11220): human STAT1
- signal transducer and activator of transcription 2 (STAT2, K11221): human STAT2
- signal transducer and activator of transcription 4 (STAT4, K11222): human STAT4
- signal transducer and activator of transcription 5A (STAT5A, K11223): human STAT5A
- signal transducer and activator of transcription 5B (STAT5B, K11224): human STAT5B
- signal transducer and activator of transcription 6 (STAT6, K11225): human STAT6
- ATP-dependent RNA helicase DDX3X (DDX3X, bel, K11594) [EC 5.6.2.7]: human DDX3X; budding yeast DED1, DBP1
- early growth response protein 2 (EGR2, K12496): human EGR2
- early growth response protein 3 (EGR3, K12497): human EGR3
- ATP-dependent RNA helicase DDX58 (RIGI, DDX58, K12646) [EC 5.6.2.6]: human RIGI
- interferon-induced helicase C domain-containing protein 1 (IFIH1, MDA5, K12647) [EC 5.6.2.6]: human IFIH1
- mitochondrial antiviral-signaling protein (MAVS, IPS1, K12648): human MAVS
- transforming growth factor beta-1 (TGFB1, K13375): human TGFB1
- transforming growth factor beta-2 (TGFB2, K13376): human TGFB2
- transforming growth factor beta-3 (TGFB3, K13377): human TGFB3
- solute carrier family 10 (sodium/bile acid cotransporter), member 1 (SLC10A1, NTCP, K14341): human SLC10A1
- voltage-dependent anion channel protein 3 (VDAC3, K15041): human VDAC3
- 14-3-3 protein beta/theta/zeta (YWHAB_Q_Z, K16197): human YWHAQ, YWHAB, YWHAZ
- nuclear factor of activated T-cells, cytoplasmic 2 (NFATC2, NFAT1, K17332): human NFATC2
- nuclear factor of activated T-cells, cytoplasmic 3 (NFATC3, NFAT4, K17333): human NFATC3
- nuclear factor of activated T-cells, cytoplasmic 4 (NFATC4, NFAT3, K17334): human NFATC4
- transcription factor E2F1 (K17454): human E2F1
- classical protein kinase C beta type (PRKCB, K19662) [EC 2.7.11.13]: human PRKCB
- classical protein kinase C gamma type (PRKCG, K19663) [EC 2.7.11.13]: human PRKCG
- Hepadnaviridae DNA polymerase / reverse transcriptase / ribonuclease H (P, K21037) [EC 2.7.7.7, 2.7.7.49, 3.1.26.4]
- Orthohepadnavirus protein X (X, K21854)
- Orthohepadnavirus large envelope protein (S, K23128)
- Orthohepadnavirus capsid protein (C, K23129)
- mothers against decapentaplegic homolog 3 (SMAD3, K23605): human SMAD3

Compounds:
- Calcium cation (C00076)

Name of this pathway: Hepatitis B
KEGG reference pathway map05161
Class: Human Diseases > Infectious disease: viral

Hepatitis B virus (HBV) is an enveloped virus and contains a partially double-stranded relaxed circular DNA (RC-DNA) genome. After entry into hepatocytes, HBV RC-DNA is transported to the nucleus and converted into a covalently closed circular molecule cccDNA. The cccDNA is the template for transcription of all viral RNAs including the pregenomic RNA (pgRNA), encoding for 7 viral proteins: large, middle, and small envelope proteins (LHBs, MHBs, and SHBs) that form the surface antigen (HBsAg), the core antigen (HBcAg), the e antigen (HBeAg), the HBV polymerase, and the regulatory protein X (HBx). The pgRNA interacts with the viral polymerase protein to initiate the encapsidation into the core particles. Through endoplasmic reticulum, the core particles finish assembling with the envelope proteins and are released. HBV infection leads to a wide spectrum of liver diseases raging from chronic hepatitis, cirrhosis to hepatocellular carcinoma. The mechanism of liver injury is still not clear. However, HBV proteins target host proteins, involved in a variety of functions, thus regulating transcription, cellular signaling cascades, proliferation, differentiation, and apoptosis.

Network elements (human):
- HBV HBx to PI3K signaling pathway (N00267)
- HBV HBx to RIG-I-like receptor signaling pathway (N00268)
- HBV HBx to TGF-beta signaling pathway (N00531)
- HBV HBx to Egr-mediated transcription (N00532)
- HBV HBx to Crosstalk between extrinsic and intrinsic apoptotic pathways (N00533)
- HBV HBx to Crosstalk between extrinsic and intrinsic apoptotic pathways (N00534)
- HBV HBx to p53-mediated transcription (N00535)
- HBV HBx to cell cycle G1/S (N00537)
- HBV HBx to Ca2+-PYK2-RAS-ERK signaling pathway (N00539)
- HBV HBx to RAS-ERK signaling pathway (N00540)
- HBV HBx to RAS-ERK signaling pathway (N00541)
- HBV HBx to JNK signaling pathway (N00543)
- HBV HBx to CREB-mediated transcription (N00544)
- HBV HBx to ERK signaling pathway (N00545)
- HBV LHBs to PKC-ERK signaling pathway (N00547)
- HBV HBx to Jak-STAT signaling pathway (N00548)
- HBV HBeAg to TLR2/4-NFKB signaling pathway (N00549)
- HBV HBeAg to TLR2/4-NFKB signaling pathway (N00550)
- HBV HBs to TLR2/4-MAPK signaling pathway (N00551)
- HBV pol to TLR3-IRF3 signaling pathway (N00552)
- HBV HBe to TLR4-IRF3/7 signaling pathway (N00554)
- HBV HBe to TLR4-IRF3/7 signaling pathway (N00555)
- HBV HBe to TLR2/4-NFKB signaling pathway (N00556)
- HBV HBe to TLR2/4-NFKB signaling pathway (N00557)
- HBV pol to IFN signaling pathway (N00558)

Diseases:
- Hepatitis B (H00412)

Related pathways:
- MAPK signaling pathway (map04010)
- NF-kappa B signaling pathway (map04064)
- Cell cycle (map04110)
- p53 signaling pathway (map04115)
- PI3K-Akt signaling pathway (map04151)
- Apoptosis (map04210)
- Toll-like receptor signaling pathway (map04620)
- RIG-I-like receptor signaling pathway (map04622)
- JAK-STAT signaling pathway (map04630)

References:
- Caballero A et al. Hepatitis B virus: The challenge of an ancient virus with multiple faces and a remarkable replication strategy. Antiviral Res 158:34-44 (2018) doi:10.1016/j.antiviral.2018.07.019
- Walsh R and Locarnini S. Hepatitis B precore protein: pathogenic potential and therapeutic promise. Yonsei Med J 53:875-85 (2012) doi:10.3349/ymj.2012.53.5.875
- Liang TJ et al. Present and future therapies of hepatitis B: From discovery to cure. Hepatology 62:1893-908 (2015) doi:10.1002/hep.28025
- Morikawa K et al. Viral life cycle of hepatitis B virus: Host factors and druggable targets. Hepatol Res 46:871-7 (2016) doi:10.1111/hepr.12650
- Feitelson MA et al. Putative roles of hepatitis B x antigen in the pathogenesis of chronic liver disease. Cancer Lett 286:69-79 (2009) doi:10.1016/j.canlet.2008.12.010
- Murata M et al. Hepatitis B virus X protein shifts human hepatic transforming growth factor (TGF)-beta signaling from tumor suppression to oncogenesis in early chronic hepatitis B. Hepatology 49:1203-17 (2009) doi:10.1002/hep.22765
- Yoo YG and Lee MO. Hepatitis B virus X protein induces expression of Fas ligand gene through enhancing transcriptional activity of early growth response factor. J Biol Chem 279:36242-9 (2004) doi:10.1074/jbc.M401290200
- Zhang X et al. Effects of hepatitis B virus X protein on the development of liver cancer. J Lab Clin Med 147:58-66 (2006) doi:10.1016/j.lab.2005.10.003
- Benhenda S et al. Hepatitis B virus X protein molecular functions and its role in virus life cycle and pathogenesis. Adv Cancer Res 103:75-109 (2009) doi:10.1016/S0065-230X(09)03004-8
- Benhenda S et al. Liver cell transformation in chronic HBV infection. Viruses 1:630-46 (2009) doi:10.3390/v1030630
- Diao J et al. X protein of hepatitis B virus inhibits Fas-mediated apoptosis and is associated with up-regulation of the SAPK/JNK pathway. J Biol Chem 276:8328-40 (2001) doi:10.1074/jbc.M006026200
- Park NH et al. Chronic hepatitis B in hepatocarcinogenesis. Postgrad Med J 82:507-15 (2006) doi:10.1136/pgmj.2006.047431
- Lin S and Zhang YJ. Interference of Apoptosis by Hepatitis B Virus. Viruses 9:230 (2017) doi:10.3390/v9080230
- Zhang X et al. Hepatitis B virus X protein upregulates survivin expression in hepatoma tissues. J Med Virol 77:374-81 (2005) doi:10.1002/jmv.20466
- Kim HJ et al. Hepatitis B virus X protein induces apoptosis by enhancing translocation of Bax to mitochondria. IUBMB Life 60:473-80 (2008) doi:10.1002/iub.68
- Ng SA and Lee C. Hepatitis B virus X gene and hepatocarcinogenesis. J Gastroenterol 46:974-90 (2011) doi:10.1007/s00535-011-0415-9
- Cong YS et al. The hepatitis B virus X-associated protein, XAP3, is a protein kinase C-binding protein. J Biol Chem 272:16482-9 (1997) PMID:9195957
- Panteva M et al. Hepatitis viruses and the MAPK pathway: is this a survival strategy? Virus Res 92:131-40 (2003) doi:10.1016/S0168-1702(02)00356-8
- Lee YH and Yun Y. HBx protein of hepatitis B virus activates Jak1-STAT signaling. J Biol Chem 273:25510-5 (1998) PMID:9738022
- Tan A et al. Viral hepatocarcinogenesis: from infection to cancer. Liver Int 28:175-88 (2008) doi:10.1111/j.1478-3231.2007.01652.x
- Chami M et al. Cytobiological consequences of calcium-signaling alterations induced by human viral proteins. Biochim Biophys Acta 1763:1344-62 (2006) doi:10.1016/j.bbamcr.2006.09.025
- Ganem D. Virology. The X files--one step closer to closure. Science 294:2299-300 (2001) doi:10.1126/science.1067850
- Chung TW et al. Hepatitis B viral HBx induces matrix metalloproteinase-9 gene expression through activation of ERK and PI-3K/AKT pathways: involvement of invasive potential. FASEB J 18:1123-5 (2004) doi:10.1096/fj.03-1429fje
- Gurtsevitch VE. Human oncogenic viruses: hepatitis B and hepatitis C viruses and their role in hepatocarcinogenesis. Biochemistry (Mosc) 73:504-13 (2008) doi:10.1134/S0006297908050039
- Schadler S and Hildt E. HBV life cycle: entry and morphogenesis. Viruses 1:185-209 (2009) doi:10.3390/v1020185
- Ortega-Prieto AM and Dorner M. Immune Evasion Strategies during Chronic Hepatitis B and C Virus Infection. Vaccines (Basel) 5:24 (2017) doi:10.3390/vaccines5030024
- Nosratabadi R et al. Innate immunity related pathogen recognition receptors and chronic hepatitis B infection. Mol Immunol 90:64-73 (2017) doi:10.1016/j.molimm.2017.07.002
- Bagheri V et al. Can Toll-Like Receptor (TLR) 2 be considered as a new target for immunotherapy against hepatitis B infection? Hum Immunol 75:549-54 (2014) doi:10.1016/j.humimm.2014.02.018
- Zhang E and Lu M. Toll-like receptor (TLR)-mediated innate immune responses in the control of hepatitis B virus (HBV) infection. Med Microbiol Immunol 204:11-20 (2015) doi:10.1007/s00430-014-0370-1
- Yu S et al. Hepatitis B virus polymerase inhibits RIG-I- and Toll-like receptor 3-mediated beta interferon induction in human hepatocytes through interference with interferon regulatory factor 3 activation and dampening of the interaction between TBK1/IKKepsilon and DDX3. J Gen Virol 91:2080-90 (2010) doi:10.1099/vir.0.020552-0
- Revill P and Yuan Z. New insights into how HBV manipulates the innate immune response to establish acute and persistent infection. Antivir Ther 18:1-15 (2013) doi:10.3851/IMP2542
- Hopcraft SE and Damania B. Tumour viruses and innate immunity. Philos Trans R Soc Lond B Biol Sci 372:20160267 (2017) doi:10.1098/rstb.2016.0267
- Dandri M and Locarnini S. New insight in the pathobiology of hepatitis B virus infection. Gut 61 Suppl 1:i6-17 (2012) doi:10.1136/gutjnl-2012-302056
- PubMed ids linked to this entry: 11099494, 11743185, 12686421, 15132991, 15173177, 16173017, 16459163, 16891440, 17059849, 18251977, 18481805, 18605975, 19201080, 19263472, 19854353, 20375222, 21647825, 21994545, 21994562, 22504921, 22869468, 23363957, 24530748, 25550115, 26239691, 26776362, 28704708, 28820498, 28862649, 28893934, 30059722, 9738022, 9195957
